YcjW regulon
Listeria welshimeri serovar 6b str. SLCC5334, RegPrecise 3

Biological process: Sugar utilization
Regulator family: LacI
Regulator locus tag: lwe2771
Regulog: YcjW - Listeriaceae
Regulator type: Transcription factor
Regulation mode: repressor
Size: 9 genes in 3 operons
Method: comparative genomics reconstruction; positions are relative to the first gene's start codon

Regulated operons:
Operon ycjW
  Site: AACCGGGAGCGCTCCCACAA at -214 (score 6.2)
  ycjW (lwe2771): Hypothetical sugar utilization transcriptional regulator YcjW, LacI family
Operon sucP
  Site: TTGTGGGAGCGCTCCCGGTT at -35 (score 6.2)
  sucP (lwe2770): Putative sucrose phosphorylase (EC 2.4.1.7)
Operon ycjN-ycjO-ycjP-ycjQ-ycjR-ycjS-ycjT
  Site: AACTGGGAGCGATTCCATAA at -78 (score 5.7)
  ycjN (lwe2769): Sugar ABC transport system, periplasmic binding protein YcjN
  ycjO (lwe2768): Sugar ABC transport system, permease protein YcjO
  ycjP (lwe2767): Sugar ABC transport system, permease protein YcjP
  ycjQ (lwe2766): Zinc-type alcohol dehydrogenase YcjQ
  ycjR (lwe2765): Sugar phosphate isomerases/epimerases family protein YcjR
  ycjS (lwe2764): Putative oxidoreductase YcjS (EC 1.-.-.-), NADH-binding
  ycjT (lwe2763): Uncharacterized sugar phosphorylase (EC 2.4.1.-)
